Organism: Rattus norvegicus

Receptors in cell-cell communication lists:
1. [this ligand] (Cadherin EGF LAG seven-pass G-type receptor 3): listed by ConnectomeDB2025; PMID 17618280

Ligand: Celsr3
Protein name: Cadherin EGF LAG seven-pass G-type receptor 3